(Gal)1 (GlcNAc)4 (Man)3 (Neu5Ac)1 (Asn)1
KEGG glycan G02741

[Properties]
Mass: 1752.6 (Asn)
Composition: (Gal)1 (GlcNAc)4 (Man)3 (Neu5Ac)1 (Asn)1

[Cross-references]
CCSD
GlyTouCan: G90725ZC
JCGGDB: JCGG-STR028042
